Fructose and Mannose Metabolism in an unnamed organism
Subsystem of Jerby2010_Liver_Metabolism (BioModels MODEL1009150002), a genome-scale metabolic model of an unnamed organism. It holds 10 reactions and 30 genes.

1. hexokinase (D-mannose:ATP) (HEX4), EC 2.7.1.1, 2.7.1.7
   ATP + D-Mannose -> ADP + H+ + D-Mannose 6-phosphate  (cytoplasm)
   Genes: (80201.1) or (3098.1) or (2645.3) or (2645.2) or (3098.3) or (3098.2) or (3099.1) or (2645.1) or (3098.5) or (3101.1) or (3098.4)

2. mannose-6-phosphate isomerase (MAN6PI), EC 5.3.1.8
   D-Mannose 6-phosphate <-> D-Fructose 6-phosphate  (cytoplasm)
   Genes: 4351.1

3. 6-phosphofructo-2-kinase (PFK26), EC 2.7.1.105
   ATP + D-Fructose 6-phosphate -> ADP + D-Fructose 2,6-bisphosphate + H+  (cytoplasm)
   Genes: (5210.1) or (5207.1) or (5209.1) or (5208.1)

4. Fructose-2,6-bisphosphate 2-phosphatase (FBP26), EC 3.1.3.46
   D-Fructose 2,6-bisphosphate + H2O -> D-Fructose 6-phosphate + Phosphate  (cytoplasm)
   Genes: (2203.1) or (5210.1) or (5207.1) or (5209.1) or (5208.1) or (8789.1)

5. D-sorbitol reductase (SBTR), EC 1.1.1.19, 1.1.1.2, 1.1.1.21
   D-Glucose + H+ + NADPH -> NADP+ + D-Sorbitol  (cytoplasm)
   Genes: (8574.1) or (231.1) or (10327.2) or (10327.1)

6. D-sorbitol dehydrogenase (D-fructose producing) (SBTD_D2), EC 1.1.1.14, 1.1.1.15
   NAD+ + D-Sorbitol -> D-Fructose + H+ + NADH  (cytoplasm)
   Genes: 6652.1

7. hexokinase (D-fructose:ATP) (HEX7), EC 2.7.1.1, 2.7.1.4
   ATP + D-Fructose -> ADP + D-Fructose 6-phosphate + H+  (cytoplasm)
   Genes: (3098.4) or (2645.3) or (3098.1) or (3098.5) or (3101.1) or (2645.2) or (3099.1) or (2645.1) or (3098.2) or (80201.1) or (3098.3)

8. ketohexokinase (KHK), EC 2.7.1.3
   ATP + D-Fructose -> ADP + D-Fructose 1-phosphate + H+  (cytoplasm)
   Genes: (3795.1) or (3795.2)

9. D-Fructose 1-phosphate D-glyceraldehyde-3-phosphate-lyase (FBA2), EC 4.1.2.13
   D-Fructose 1-phosphate <-> Dihydroxyacetone phosphate + D-Glyceraldehyde  (cytoplasm)
   Genes: (226.2) or (226.1) or (226.3) or (229.1) or (230.1)

10. triokinase (TRIOK), EC 2.7.1.28
   ATP + D-Glyceraldehyde -> ADP + Glyceraldehyde 3-phosphate + H+  (cytoplasm)

Genes: 80201.1, 3098.1, 2645.3, 2645.2, 3098.3, 3098.2, 3099.1, 2645.1, 3098.5, 3101.1, 3098.4, 5210.1, 5207.1, 5209.1, 5208.1, 2203.1, 8789.1, 6652.1, 3795.1, 3795.2, 226.2, 226.1, 226.3, 229.1, 230.1, 4351.1, 8574.1, 231.1, 10327.2, 10327.1